The coproporphyrin-dependent pathway of haem synthesis
The coproporphyrin ferrochelatase of Staphylococcus aureus: mechanistic insights into a regulatory iron-binding site. Charlie Hobbs, et al. Biochem J. 2017 Oct 15;474(20):3513-3522. PMC5633918, F1

This figure depicts a recently discovered route for haem synthesis in Firmicutes and Actinobacteria catalysed by coproporphyrinogen oxidase (CgoX), CpfC, and coprohaem decarboxylase (ChdC). These new abbreviations are introduced in a recent review [].
